Disease: Schopf-Schulz-Passarge syndrome
KEGG disease H00781
Also called: Keratosis palmoplantaris-cystic eyelids-hypodontia-hypotrichosis
Category: Congenital malformation

Schopf-Schulz-Passarge syndrome (SSPS) is a rare ectodermal dysplasia resulted from mutations in the WNT10A. The combination of multiple eyelid apocrine hidrocystomas, hypodontia, palmoplantar keratoderma, hypotrichosis and nail dystrophy characterize the disease.

[Genes]
  WNT10A (Wnt family member 10A)

[Pathways]
  Wnt signaling pathway (hsa04310)

[Networks]
  WNT signaling (nt06505)

[Classification]
  Human diseases in ICD-11 classification > 20 Developmental anomalies > Multiple developmental anomalies or syndromes > LD27  Syndromes with skin or mucosal anomalies as a major feature
  Pathway-based classification of diseases > Signal transduction > nt06505  WNT signaling

[Comment]
  WNT10A mutations also underlie odonto-onycho-dermal dysplasia (H00646).

[Cross-references]
  ICD-11: LD27.0Y
  MeSH: C565607
  OMIM: 224750

[References]
  Castori M et al. Schopf-Schulz-Passarge syndrome: further delineation of the phenotype and genetic considerations. Acta Derm Venereol 88:607-12 (2008) doi:10.2340/00015555-0547
  Castori M et al. Two families confirm Schopf-Schulz-Passarge syndrome as a discrete entity within the WNT10A phenotypic spectrum. Clin Genet 79:92-5 (2011) doi:10.1111/j.1399-0004.2010.01513.x
  Petrof G et al. Schopf-Schulz-Passarge syndrome resulting from a homozygous nonsense mutation, p.Cys107X, in WNT10A. Australas J Dermatol 52:224-6 (2011) doi:10.1111/j.1440-0960.2011.00788.x
